Suggested mechanisms of synergistic cytotoxicity of [Gem+Clo+Ed] combination in lymphoma cells based on the previously reported data and our present results
Synergistic cytotoxicity of gemcitabine, clofarabine and edelfosine in lymphoma cell lines. B C Valdez, et al. Blood Cancer J. 2014 Jan;4(1):e171. PMC3913938, F7

Suggested mechanisms of synergistic cytotoxicity of [Gem+Clo+Ed] combination in lymphoma cells based on the previously reported data and our present results. Edelfosine accumulates in lipid rafts in the cell membrane, leads to formation of death-inducing signaling complex (DISC), activates the extrinsic apoptotic pathway through FADD and caspase (Casp) 8, and inhibits the AKT pro-survival pathway. Edelfosine also decreases the mitochondrial membrane potential leading to activation of the intrinsic apoptotic pathway through the release of pro-apoptotic factors from the mitochondria and activation of caspases 9 and 3. [Gem+Clo] combination, on the other hand, inhibits DNA synthesis and repair leading to a DNA-damage response and apoptosis via the intrinsic pathway. The combination of [Gem+Clo+Ed] magnifies the decrease in the mitochondrial membrane potential, production of ROS and activation of apoptosis. Furthermore, drug-mediated activation of the SAPK/JNK signal transduction pathway through upregulation of ATF2 and c-Jun leads to inhibition of survival.

Automatic matches of the figure's words to Homo sapiens gene names (unchecked): CASP9, FADD, ATF2, CASP3, CASP8
